Possible Homo sapiens genes, matched automatically to the figure's text: AREG, EGF, HGF, ERBB3, EGFR, ERBB2, CDCP1, EPHA2, SRC, PXN, JAK2, LYN, STAT3, YAP1, LATS1, LATS2, MTOR, VGLL4, TEAD1
Possible Mus musculus genes, matched automatically to the figure's text: Areg, Egf, Hgf, Erbb3, Egfr, Erbb2, Cdcp1, Epha2, Src, Fyn, Pxn, Jak2, Lyn, Apk, ap, Stat3, ras, Yap1, Lats1, Lats2, Mtor, Vgll4, Tead1

Caption: Our Signal transduction pathway model EGFR activating mutations located in the tyrosine kinase domains and mainly in the form of a base-pair deletion at exon 19 (ΔE746_A750) or a point mutation at exon 21 (Leu858Arg) enhance cell growth and invasion via tyrosine phosphorylation and lead to the activation of mitogen-activated protein kinase (MAPK), signal transducer and activator of transcription 3 (STAT3) and AKT pathways. SHP2, a widely expressed cytoplasmic tyrosine phosphatase with two src homology (SH)2 domains plays an essential role in most receptor-tyrosine kinase (RTK) signaling pathways. SHP2 function is required for MAPK pathway and activation of its downstream transcriptional targets. When phosphorylated on tyrosine 542, SHP2 increases the half-life of activated Ras (GTP-Ras) in the cell by interfering with the process of Ras inactivation catalyzed by Ras GTPase-activating protein (RasGAP). Raf activates MAPK/ERK Kinase 1 (MEK1) and MEK2. Extracellular signal-regulated kinase (ERK1 and ERK2) is activated upon phosphorylation by MEK1/2. Dual threonine 202 and tyrosine 204 residue phosphorylation activate ERK1. AKT is the major downstream target of phosphatidylinositol 3-kinase (PI3K), which is activated by EGFR. When PI3K is activated induces the recruitment of AKT to the cell membrane. The recruitment of AKT to the cell membrane drives a conformational change in the protein. This enables AKT phosphorylation on serine 473, which is required for full activation. Following activation, AKT translocates to the cytoplasm and nucleus, and phosphorylates various downstream substrates including mammalian target of rapamycin (mTOR). mTOR regulates the serine/threonine kinase, p70S6K, whose function regulates protein synthesis. STAT3 can be activated not only by growth factor receptors, like EGFR, but also by interleukins, like IL-6. The transforming growth factor-beta (TGF-β) drives the expression of IL-6. IL-6 is a glycoprotein which first binds to a-chain (IL-6R) and then recruits the b-chain (gp130) of the receptor. Subsequently, the IL-6/IL-6R complex initiates homo-dimerization of gp130, activates a cytoplasmic tyrosine kinase bound to gp130 and triggers signaling cascades through janus-like kinase (JAK) and Src kinase. JAK2 mediates STAT3 phosphorylation and activation. The major phosphorylation site in STAT3 is tyrosine at position 705. When activated, STAT3 undergoes phosphorylation-induced homo-dimerization, leading to nuclear translocation, DNA binding and gene transcription. Independently of STAT3, gp130 activates the Yes-Associated Protein (YAP1) oncoprotein through direct association with the Src family kinase (SFK) Yes. SHP2 activates several SFKs, including Src as top hit. Upon Src activation, several downstream Src binding partners are targeted for phosphorylation, including paxillin on tyrosine 118. YAP1 is normally kept inactive in the cytoplasm through serine phosphorylation by the Hippo effector large tumor suppressor kinases (LATS). One Hippo independent mechanism implicated in cancer involves phosphorylation of YAP1 on tyrosine 357 by Yes1. As a transcriptional co-activator, YAP1 has been reported to bind several DNA-binding transcription factors. Among the reported YAP1 partners, the TEA domain (TEAD) transcription factor is well characterized. Connective tissue growth factor (CTGF) is a prototypical target of the YAP1-TEAD complex and a commonly used marker of YAP1 activation. Several RTKs or their ligands have been described as mediators of YAP1-dependent oncogenic activities.The tumor microenvironment-derived ligand hepatocyte growth factor (HGF) induces inter-receptor cross talk of MET with erythropoietin-producing hepatocellular receptor A2 (EphA2), the complement C1r/C1s, Uegf, Bmp1 (CUB) domain-containing protein-1 (CDCP1) or AXL. This provides an alternative signaling mechanism for EGFR, thereby circumventing TKI resistance. SHP2 modulates RTK signals at the level of the MAPK pathway.EGFR-TKI combined with the Src/FAK/JAK2 inhibitor TPX-0005 may more efficiently block the EGFR downstream signaling pathways than EGFR-TKI alone.
Paper: Common Co-activation of AXL and CDCP1 in EGFR-mutation-positive Non-Small Cell Lung Cancer Associated With Poor Prognosis. Niki Karachaliou, et al. EBioMedicine. 2018 Mar;29:112-127. PMC5925453, F7
Pathway figure: Common Co-activation of AXL and CDCP1 in EGFR-mutation-positive Non-Small Cell Lung Cancer Associated With Poor Prognosis
